Ly6g (MGI:MGI:109440)
GO-CAM causal activity model. Organism: Mus musculus.

Other statements:
- Ly6g (located in external side of plasma membrane (part of blood cell; part of blood)) [PMID 10943842]
- Ly6g (located in external side of plasma membrane (part of granulocyte)) [PMID 10072077]
- Ly6g (located in external side of plasma membrane (part of myeloid cell)) [PMID 20660734]
- Ly6g (located in external side of plasma membrane) [PMID 19360001]